MNXR188866: Beta-Galactoside Alpha-2, 3-Sialyltransferase

Reaction: CMP + GM1b (homo sapiens) = CMP-N-acetyl-beta-neuraminate + GA1 (homo sapiens)
Not balanced or not checked.
Compounds:
- CMP (MNXM1103302; chebi:60377), C9H12N3O8P, charge -2, SMILES NC1=NC(=O)N([C@@H]2O[C@H](COP(=O)([O-])[O-])[C@@H](O)[C@H]2O)C=C1
- GM1b (homo sapiens) (MNXM1104485; biggM:gm1b_hs), C56H95N3O31*, charge -1, SMILES [*]C(=O)N[C@@H](CO[C@@H]1O[C@H](CO)[C@@H](O[C@@H]2O[C@H](CO)[C@H](O[C@@H]3O[C@H](CO)[C@H](O)[C@H](O[C@@H]4O[C@H](CO)[C@H](O)[C@H](O[C@]5(C(=O)[O-])C[C@H](O)[C@@H](NC(C)=O)[C@H]([C@H](O)[C@H](O)CO)O5)[C@H]4O)[C@H]3NC(C)=O)[C@H](O)[C@H]2O)[C@H](O)[C@H]1O)[C@H](O)/C=C/CCCCCCCCCCCCC
- CMP-N-acetyl-beta-neuraminate (MNXM1103953; chebi:57812), C20H29N4O16P, charge -2, SMILES CC(=O)N[C@H]1[C@H]([C@H](O)[C@H](O)CO)O[C@](OP(=O)([O-])OC[C@H]2O[C@@H](N3C=CC(N)=NC3=O)[C@H](O)[C@@H]2O)(C(=O)[O-])C[C@@H]1O
- GA1 (homo sapiens) (MNXM1104126; biggM:ga1_hs), C45H79N2O23*, charge 0, SMILES [*]C(=O)N[C@@H](CO[C@@H]1O[C@H](CO)[C@@H](O[C@@H]2O[C@H](CO)[C@H](O[C@@H]3O[C@H](CO)[C@H](O)[C@H](O[C@@H]4O[C@H](CO)[C@H](O)[C@H](O)[C@H]4O)[C@H]3NC(C)=O)[C@H](O)[C@H]2O)[C@H](O)[C@H]1O)[C@H](O)/C=C/CCCCCCCCCCCCC

The same reaction in each source database:
- BiGG HMR_0817 (Beta-Galactoside Alpha-2, 3-Sialyltransferase): CMP C9H12N3O8P + H+ + GM1b (homo sapiens) = CMP-N-acetylneuraminate + GA1 (homo sapiens)
- BiGG ST3GAL21g (CMP-N-acetylneuraminate-beta-galactosamide-alpha-2,3-sialyltransferase, Golgi apparatus): H+ + CMP C9H12N3O8P + GM1b (homo sapiens) = CMP-N-acetylneuraminate + GA1 (homo sapiens)
